MNXR104162: Glucuronate-2-sulfatase, lysosomal

Reaction: Chondroitin sulfate D (GlcNAc6S-GlcA2S), degradation product 3 (MNXM10949) + sulfate (MNXM58) = Chondroitin sulfate D (GlcNAc6S-GlcA2S), degradation product 2 (MNXM8406) + H2O (WATER)
Not balanced or not checked.
Compounds:
- Chondroitin sulfate D (GlcNAc6S-GlcA2S), degradation product 3 (MNXM10949; biggM:cs_d_deg3)
- sulfate (MNXM58; chebi:16189), O4S, charge -2, SMILES O=S(=O)([O-])[O-]
- Chondroitin sulfate D (GlcNAc6S-GlcA2S), degradation product 2 (MNXM8406; biggM:cs_d_deg2)
- H2O (WATER; mnx:WATER), H2O, charge 0, SMILES [H]O[H]

The same reaction in each source database:
- BiGG S2TASE4ly (Glucuronate-2-sulfatase, lysosomal): Chondroitin sulfate D (GlcNAc6S-GlcA2S), degradation product 3 + H+ + Sulfate = Chondroitin sulfate D (GlcNAc6S-GlcA2S), degradation product 2 + H2O H2O
